Flavonoids biosynthetic pathway in maize
Expression of flavonoid 3’-hydroxylase is controlled by P1, the regulator of 3-deoxyflavonoid biosynthesis in maize. Mandeep Sharma, et al. BMC Plant Biol. 2012;12:196-196. PMC3509002, F1

Flavonoids biosynthetic pathway in maize. Biosynthetic genes (enzymes) in the pathway are: c2 (CHS), chalcone synthase; chi1 (CHI), chalcone isomerase; f3h (F3H), flavanone 3-hydroxylase; pr1 (F3’H), flavonoid 3’-hydroxylase; a1 (DFR), dihydroflavonol 4-reductase; a2 (AS), anthocyanidin synthase; bz1 (UFGT), UDP-glucose flavonoid 3-O-glucosyltransferase; and bz2 (GST), glutathione S-transferase; f2h1 (F2H), flavanone-2-hydroxylase; GT, C-glycosyl transferase; sm2 (RT), rhamnosyl-transferase; salmon silk1 (sm1) []; and brown pericarp1 (bp1) [,]; Pathway modeled after []; [] (3-deoxyanthocyanidins); and [] (C-glycosyl flavones). Putative steps in the pathway are shown as broken arrows with or without probable gene/enzymes involved.

Automatic matches of the figure's words to Homo sapiens gene names (unchecked): C2, PRL
